Fructosyl valine (Homo sapiens): relations recorded in HumanCyc
Pathway Commons derived these pairs by rule from the database's reactions. Any PMIDs belong to those reactions, and may not test the pair.

Fructosyl valine is produced from L-valine zwitterion; aldehydo-D-glucose.